# Heat Stroke
Organism: Homo sapiens
Source: DisGeNet, disease

Members (13):
1. ALPL, FOS, IL10, IL1A, IL1B, IL6, JUN, NFKB1, NFKB2, REL, RELA, RELB, TNF